Organism: Homo sapiens

Regulation collected from pathway and interaction resources:
CALM1 (Calmodulin-1) activates [this gene product] [BioGRID, CA1, CellTalkDB, Cui2007, Fantom5, Guide2Pharma, HPRD, Lit-BM-17, Wang, iTALK; PMID 1519061, 7947686, 6893940, 6934518, 23456740, 156362]
CALM2 (Calmodulin-2) activates [this gene product] [CA1, CellTalkDB, Cui2007, Fantom5, Guide2Pharma, Lit-BM-17, Wang, iTALK, scConnect; PMID 6893940, 6934518, 1737757, 156362, 1519061, 7947686]
CALM3 (Calmodulin-3) activates [this gene product] [CA1, CellTalkDB, Cui2007, Fantom5, Guide2Pharma, HINT, Lit-BM-17, Wang, iTALK; PMID 6893940, 6934518, 14597710, 156362, 1519061, 7947686]
SRC (Proto-oncogene tyrosine-protein kinase Src) activates [this gene product] [HPRD, Kinexus, PhosphoSite, REACH, SIGNOR, Sparser, dbPTM, iPTMnet; PMID 10362724, 12408982, 11113114, 29057883, 20861316]
CAMK2G (Calcium/calmodulin-dependent protein kinase type II subunit gamma) inhibits [this gene product] [HPRD, HPRD-phos, PhosphoPoint, PhosphoSite, REACH, SIGNOR, iPTMnet, phosphoELM; PMID 10748018, 18088087, 2160950, 7985229]
ABL1 (Tyrosine-protein kinase ABL1) activates [this gene product] [PhosphoSite, SIGNOR, dbPTM, iPTMnet; PMID 20861316, 11113114, 12408982]
PAK2 (Serine/threonine-protein kinase PAK 2) inhibits [this gene product] [HPRD, HPRD-phos, InnateDB, PhosphoPoint, PhosphoSite, Reactome, SIGNOR, Wang, iPTMnet, phosphoELM; PMID 10748018, 18088087, 2160950]
MAPK1 (Mitogen-activated protein kinase 1) activates [this gene product] [Cui2007, HPRD, PhosphoSite, SIGNOR, Wang, iPTMnet, phosphoELM; PMID 11964068, 24116218]
PRKACA (cAMP-dependent protein kinase catalytic subunit alpha) acts on [this gene product] [HPRD, Kinexus, PhosphoSite, iPTMnet, phosphoELM; PMID 17564427, 7711037]
PRKACB (cAMP-dependent protein kinase catalytic subunit beta) acts on [this gene product] [Kinexus, NetworKIN; PMID 17570479, 7711037]
PRKCA (Protein kinase C alpha type) acts on [this gene product] [HPRD, Kinexus, PhosphoPoint; PMID 3160694, 7711037]
CAMK2B (Calcium/calmodulin-dependent protein kinase type II subunit beta) activates [this gene product] [Kinexus, Wang; PMID 7711037]
GSK3A (Glycogen synthase kinase-3 alpha) acts on [this gene product] [PhosphoPoint, PhosphoSite; PMID 11964068]
GSK3B (Glycogen synthase kinase-3 beta) acts on [this gene product] [HPRD, PhosphoPoint, PhosphoSite, iPTMnet, phosphoELM; PMID 11964068]
MAPK14 (Mitogen-activated protein kinase 14) acts on [this gene product] [PhosphoSite; PMID 34302892]
MAPK3 (Mitogen-activated protein kinase 3) activates [this gene product] [Cui2007, HPRD, PhosphoSite, Wang, iPTMnet, phosphoELM; PMID 10402467]
MAPKAPK2 (MAP kinase-activated protein kinase 2) acts on [this gene product] [Kinexus; PMID 11795875]
[this gene product] ([this gene product]) acts on [this gene product] [HINT, iPTMnet; PMID 30936544]
PAK1 (Serine/threonine-protein kinase PAK 1) inhibits [this gene product] [CA1, Cui2007, HPRD, HPRD-phos, InnateDB, PhosphoNetworks, PhosphoPoint, PhosphoSite, Reactome, SIGNOR, Wang, iPTMnet, phosphoELM; PMID 10092231]
PKIA (cAMP-dependent protein kinase inhibitor alpha) acts on [this gene product] [Kinexus; PMID 7711037]
PKIB (cAMP-dependent protein kinase inhibitor beta) acts on [this gene product] [Kinexus; PMID 7711037]
PRKACG (cAMP-dependent protein kinase catalytic subunit gamma) acts on [this gene product] [Kinexus; PMID 7711037]
PRKG2 (cGMP-dependent protein kinase 2) acts on [this gene product] [HPRD, PhosphoPoint; PMID 6547441]
ROCK1 (Rho-associated protein kinase 1) activates (majority of sources) or inhibits [this gene product] [Cui2007, SIGNOR, Wang; PMID 11283607]
Signalling regulators without a cited paper, each activates [this gene product]: AURKB, CALML3, CALML5, CALML6, TNF [Wang]; MAP2K1 [Cui2007, Wang]
Signalling regulators without a cited paper, each acts on [this gene product]: MAPK10, MAPK15, MAPK4, MAPK6, MAPK7, MAPK8, MAPK9, NLK, PRKX, PRKY [phosphoELM]
Signalling regulators without a cited paper, each inhibits [this gene product]: PAK3, PAK4, PAK5, PAK6 [Wang]
SRF (Serum response factor) induces transcription of [this gene product] [ExTRI, NTNU.Curated, Pavlidis2021; PMID 10896677, 15550397, 16260603, 16407417, 16822834, 23946491, 9142867]
MYOCD (Myocardin) induces transcription of [this gene product] [GOA, NTNU.Curated, Pavlidis2021; PMID 16260603, 16407417, 24252873]
NFKB1 complex induces transcription of [this gene product] [ExTRI, GEREDB, NTNU.Curated; PMID 15526279, 16474009, 18363837]
NFKB1+NFKB2 complex induces transcription of [this gene product] [ExTRI, GEREDB, NTNU.Curated; PMID 15526279, 16474009, 18363837]
NFKB1+REL complex induces transcription of [this gene product] [ExTRI, GEREDB, NTNU.Curated; PMID 15526279, 16474009, 18363837]
NFKB1+RELA complex induces transcription of [this gene product] [ExTRI, GEREDB, NTNU.Curated; PMID 15526279, 16474009, 18363837]
NFKB1+RELB complex induces transcription of [this gene product] [ExTRI, GEREDB, NTNU.Curated; PMID 15526279, 16474009, 18363837]
NFKB2 complex induces transcription of [this gene product] [ExTRI, GEREDB, NTNU.Curated; PMID 15526279, 16474009, 18363837]
NFKB2+REL complex induces transcription of [this gene product] [ExTRI, GEREDB, NTNU.Curated; PMID 15526279, 16474009, 18363837]
NFKB2+RELA complex induces transcription of [this gene product] [ExTRI, GEREDB, NTNU.Curated; PMID 15526279, 16474009, 18363837]
NFKB2+RELB complex induces transcription of [this gene product] [ExTRI, GEREDB, NTNU.Curated; PMID 15526279, 16474009, 18363837]
REL complex induces transcription of [this gene product] [ExTRI, GEREDB, NTNU.Curated; PMID 15526279, 16474009, 18363837]
RELA complex induces transcription of [this gene product] [ExTRI, GEREDB, NTNU.Curated; PMID 15526279, 16474009, 18363837]
RELA+RELB complex induces transcription of [this gene product] [ExTRI, GEREDB, NTNU.Curated; PMID 15526279, 16474009, 18363837]
RELB complex induces transcription of [this gene product] [ExTRI, GEREDB, NTNU.Curated; PMID 15526279, 16474009, 18363837]
REL+RELA complex induces transcription of [this gene product] [ExTRI, GEREDB, NTNU.Curated; PMID 15526279, 16474009, 18363837]
REL+RELB complex induces transcription of [this gene product] [ExTRI, GEREDB, NTNU.Curated; PMID 15526279, 16474009, 18363837]
ELK1 (ETS domain-containing protein Elk-1) represses transcription of [this gene product] [DoRothEA-reviews, ExTRI, NTNU.Curated, DoRothEA confidence A; PMID 16260603, 19687146]
FOXQ1 (Forkhead box protein Q1) represses transcription of [this gene product] [ExTRI, GEREDB, NTNU.Curated, SIGNOR; PMID 10896677, 23946491]
GATA6 (Transcription factor GATA-6) represses transcription of [this gene product] [ExTRI, JASPAR, NTNU.Curated, Pavlidis2021, ReMap, DoRothEA confidence C; PMID 15550397, 16407417]
AR (Androgen receptor) regulates transcription of [this gene product] [HTRIdb, PAZAR, ReMap, DoRothEA confidence B; PMID 20610535]
FOXF1 (Forkhead box protein F1) induces transcription of [this gene product] [ExTRI, NTNU.Curated; PMID 23946491]
FOXO4 (Forkhead box protein O4) induces transcription of [this gene product] [ExTRI, NTNU.Curated; PMID 23946491]
HOXA10 (Homeobox protein Hox-A10) induces transcription of [this gene product] [ExTRI, SIGNOR; PMID 15886193]
HOXB8 (Homeobox protein Hox-B8) represses transcription of [this gene product] [ExTRI, SIGNOR; PMID 15886193]
NR3C1 (Glucocorticoid receptor) represses transcription of [this gene product] [ExTRI, NTNU.Curated, ReMap, DoRothEA confidence D; PMID 17068119]
RELA (Transcription factor p65) induces transcription of [this gene product] [ExTRI, NTNU.Curated; PMID 16474009]
hsa-miR-1301-3p targets the mRNA of [this gene product] [miRTarBase; PMID 32547198]
hsa-miR-155-5p targets the mRNA of [this gene product] [miRTarBase; PMID 24486510]
hsa-miR-181a-2-3p targets the mRNA of [this gene product] [miRTarBase; PMID 34733825]
hsa-miR-200c targets the mRNA of [this gene product] [miRTarBase; PMID 26334100]
hsa-miR-29a-3p targets the mRNA of [this gene product] [miRTarBase; PMID 32904604]
Phosphorylation at Ser13 by PRKACA [phosphoELM]; PRKX [phosphoELM]; PRKY [phosphoELM]
Phosphorylation at Ser16 by GSK3B [KEA; PMID 11964068]; GSK3A [KEA; PMID 11964068]; MAPK3 [phosphoELM]; MAPK1 [phosphoELM]; MAPK6 [phosphoELM]; MAPK4 [phosphoELM]; MAPK7 [phosphoELM]; MAPK15 [phosphoELM]; MAPK8 [phosphoELM]; MAPK9 [phosphoELM]; MAPK10 [phosphoELM]; NLK [phosphoELM]
Phosphorylation at Ser18 by PAK1 [HPRD, KEA; PMID 10092231]
Phosphorylation at Tyr231 by ABL1 [PhosphoSite, SIGNOR, dbPTM; PMID 20861316]
Phosphorylation at Tyr464 by ABL1 [KEA, PhosphoSite, REACH, SIGNOR, Sparser, dbPTM; PMID 12408982, 11113114, 20861316, 29057883]; SRC [KEA, PhosphoSite, REACH, SIGNOR, Sparser, dbPTM; PMID 12408982, 11113114, 20861316, 29057883]
Phosphorylation at Tyr471 by SRC [KEA, PhosphoSite, SIGNOR, dbPTM; PMID 12408982, 11113114]
Phosphorylation at Tyr556 by ABL1 [PhosphoSite, SIGNOR, dbPTM; PMID 20861316]
Phosphorylation at Tyr611 by ABL1 [PhosphoSite, dbPTM; PMID 20861316]
Phosphorylation at Tyr792 by ABL1 [PhosphoSite, dbPTM; PMID 20861316]
Phosphorylation at Ser815 by PRKACA [KEA; PMID 7711037]; CAMK2B [KEA; PMID 7711037]; PRKACB [KEA; PMID 7711037]; PRKACG [KEA; PMID 7711037]; PKIA [KEA; PMID 7711037]; PKIB [KEA; PMID 7711037]; PRKCA [KEA; PMID 7711037]
Phosphorylation at Tyr846 by ABL1 [PhosphoSite, SIGNOR, dbPTM; PMID 20861316]
Phosphorylation at Ser947 by MAPK3 [PhosphoSite]; MAPK14 [PhosphoSite]
Phosphorylation at Thr978 by MAPK3 [PhosphoSite]; MAPK14 [PhosphoSite]
Phosphorylation at Ser1208 by PAK2 [HPRD, KEA, Reactome, SIGNOR, phosphoELM; PMID 10748018]
Phosphorylation at Ser1388 by PRKACA [KEA; PMID 17564427]
Phosphorylation at Tyr1449 by ABL1 [PhosphoSite, dbPTM; PMID 20861316]
Phosphorylation at Tyr1575 by ABL1 [PhosphoSite, dbPTM; PMID 20861316]
Phosphorylation at Tyr1635 by ABL1 [PhosphoSite, dbPTM; PMID 20861316]
Phosphorylation at Ser1760 by PAK2 [HPRD, KEA, PhosphoSite, SIGNOR, phosphoELM; PMID 10748018, 18088087, 2160950]; CAMK2G [HPRD, KEA, PhosphoSite, SIGNOR, phosphoELM; PMID 10748018, 18088087, 2160950]
Phosphorylation at Ser1772 by PAK1 [HPRD, PhosphoSite, phosphoELM]
Phosphorylation at Ser1773 by PRKACA [HPRD, PhosphoSite]
Phosphorylation at Ser1776 by GSK3B [HPRD, PhosphoSite, phosphoELM]
Phosphorylation at Ser1779 by MAPK3 [HPRD, PhosphoSite, phosphoELM]; MAPK1 [HPRD, PhosphoSite, phosphoELM]
Binding partners, no direction known: NCK1 [DOMINO, SPIKE; PMID 17474147]; PIK3R1 [DOMINO, SPIKE; PMID 17474147]

Intercellular roles and location: intracellular, receptor
NetPath pathways: Tumor necrosis factor (TNF) alpha

Target: MYLK
Identifier: Q15746
Protein name: Myosin light chain kinase, smooth muscle